dihydrosphingosine 1-phosphate phosphatase
KEGG ortholog K23451
Symbol: LCB3, YSR3
EC: 3.1.3.114

Reactions catalysed
Sphinganine 1-phosphate + H2O <=> Sphinganine + Orthophosphate (R06520)

Pathways
Sphingolipid metabolism (map00600)
Metabolic pathways (map01100)

Genes in model organisms
Saccharomyces cerevisiae (budding yeast): LCB3, YSR3
Schizosaccharomyces pombe (fission yeast): sgp1

Cross-references
COG: COG0671
GO: 0070780

References
Mao C et al. Identification and characterization of Saccharomyces cerevisiae dihydrosphingosine-1-phosphate phosphatase. J Biol Chem 272:28690-4 (1997) PMID:9353337
